Tor2a (MGI:MGI:1353596)
Organism: Mus musculus
Type: Gene Ontology causal activity model

Annotated activities:
- Tor2a has identical protein binding; input Tor2a; occurs in liver [physical interaction: PMID 20015956]
- Tor2a has identical protein binding [sequence orthology: PMID 20015956]
- Tor2a has protein binding; input Tor1aip1 [physical interaction: PMID 20457914]
Other statements:
- Tor2a (located in endoplasmic reticulum lumen) [sequence orthology: PMID 20015956]